# Signaling by Choline acetyltransferase
Organism: Homo sapiens
Source: CellPhoneDB v5

Ligand -> receptor pairs (+ joins subunits):
- Acetylcholine (made or released through SLC10A4+CHAT) -> CHRNA3+CHRNB4 (ligand-receptor)
- Acetylcholine (made or released through SLC10A4+CHAT) -> CHRNA4+CHRNB2 (ligand-receptor)
- Acetylcholine (made or released through SLC10A4+CHAT) -> CHRM2 (ligand-receptor)
- Acetylcholine (made or released through SLC10A4+CHAT) -> CHRM4 (ligand-receptor)
- Acetylcholine (made or released through SLC10A4+CHAT) -> CHRM5 (ligand-receptor)
- Acetylcholine (made or released through SLC10A4+CHAT) -> CHRM1 (ligand-receptor)
- Acetylcholine (made or released through SLC10A4+CHAT) -> CHRM3 (ligand-receptor)
- Acetylcholine (made or released through SLC10A4+CHAT) -> CHRNA1+CHRNB1+CHRND+CHRNE (ligand-receptor)
- Acetylcholine (made or released through SLC10A4+CHAT) -> CHRNA1+CHRNB1+CHRND+CHRNG (ligand-receptor)
- Acetylcholine (made or released through SLC10A4+CHAT) -> CHRNA7 (ligand-receptor)
- Acetylcholine (made or released through SLC18A3+CHAT) -> CHRNA3+CHRNB4 (ligand-receptor)
- Acetylcholine (made or released through SLC18A3+CHAT) -> CHRNA4+CHRNB2 (ligand-receptor)
- Acetylcholine (made or released through SLC18A3+CHAT) -> CHRM2 (ligand-receptor)
- Acetylcholine (made or released through SLC18A3+CHAT) -> CHRM4 (ligand-receptor)
- Acetylcholine (made or released through SLC18A3+CHAT) -> CHRM5 (ligand-receptor)
- Acetylcholine (made or released through SLC18A3+CHAT) -> CHRM1 (ligand-receptor)
- Acetylcholine (made or released through SLC18A3+CHAT) -> CHRM3 (ligand-receptor)
- Acetylcholine (made or released through SLC18A3+CHAT) -> CHRNA1+CHRNB1+CHRND+CHRNE (ligand-receptor)
- Acetylcholine (made or released through SLC18A3+CHAT) -> CHRNA1+CHRNB1+CHRND+CHRNG (ligand-receptor)
- Acetylcholine (made or released through SLC18A3+CHAT) -> CHRNA7 (ligand-receptor)
- Acetylcholine (made or released through SLC5A7+CHAT) -> CHRNA3+CHRNB4 (ligand-receptor)
- Acetylcholine (made or released through SLC5A7+CHAT) -> CHRNA4+CHRNB2 (ligand-receptor)
- Acetylcholine (made or released through SLC5A7+CHAT) -> CHRM2 (ligand-receptor)
- Acetylcholine (made or released through SLC5A7+CHAT) -> CHRM4 (ligand-receptor)
- Acetylcholine (made or released through SLC5A7+CHAT) -> CHRM5 (ligand-receptor)
- Acetylcholine (made or released through SLC5A7+CHAT) -> CHRM1 (ligand-receptor)
- Acetylcholine (made or released through SLC5A7+CHAT) -> CHRM3 (ligand-receptor)
- Acetylcholine (made or released through SLC5A7+CHAT) -> CHRNA1+CHRNB1+CHRND+CHRNE (ligand-receptor)
- Acetylcholine (made or released through SLC5A7+CHAT) -> CHRNA1+CHRNB1+CHRND+CHRNG (ligand-receptor)
- Acetylcholine (made or released through SLC5A7+CHAT) -> CHRNA7 (ligand-receptor)

Ligand-side genes: CHAT (Choline O-acetyltransferase); SLC10A4 (Putative sodium/bile acid cotransporter 4); SLC18A3 (Vesicular acetylcholine transporter); SLC5A7 (High affinity choline transporter 1)
Receptor genes: CHRM1 (Muscarinic acetylcholine receptor M1); CHRM2 (Muscarinic acetylcholine receptor M2); CHRM3 (Muscarinic acetylcholine receptor M3); CHRM4 (Muscarinic acetylcholine receptor M4); CHRM5 (Muscarinic acetylcholine receptor M5); CHRNA1 (Acetylcholine receptor subunit alpha); CHRNA3 (Neuronal acetylcholine receptor subunit alpha-3); CHRNA4 (Neuronal acetylcholine receptor subunit alpha-4); CHRNA7 (Neuronal acetylcholine receptor subunit alpha-7); CHRNB1 (Acetylcholine receptor subunit beta); CHRNB2 (Neuronal acetylcholine receptor subunit beta-2); CHRNB4 (Neuronal acetylcholine receptor subunit beta-4); CHRND (Acetylcholine receptor subunit delta); CHRNE (Acetylcholine receptor subunit epsilon); CHRNG (Acetylcholine receptor subunit gamma)